Pathway: L-histidine biosynthesis
Organism: Staphylococcus aureus (strain N315)

Class: Amino-acid biosynthesis

Sub-pathway: L-histidine from 5-phospho-alpha-D-ribose 1-diphosphate
Step 1 of 9: ATP phosphoribosyltransferase, gene hisG (SA2471), UniProt P64349, EC 2.4.2.17
  1-(5-phospho-beta-D-ribosyl)-ATP + diphosphate = 5-phospho-alpha-D-ribose 1-diphosphate + ATP [RHEA:18473]
  Location: Cytoplasm
  Function: Catalyzes the condensation of ATP and 5-phosphoribose 1-diphosphate to form N'-(5'-phosphoribosyl)-ATP (PR-ATP). Has a crucial role in the pathway because the rate of histidine biosynthesis seems to be controlled primarily by regulation of HisG enzymatic activity (By similarity).
Step 1 of 9: ATP phosphoribosyltransferase regulatory subunit, gene hisZ (SA2472), UniProt P64380
  Location: Cytoplasm
  Function: Required for the first step of histidine biosynthesis. May allow the feedback regulation of ATP phosphoribosyltransferase activity by histidine (By similarity).
Step 2 of 9: Histidine biosynthesis bifunctional protein HisIE, gene hisI (SA2464), UniProt P64356, EC 3.5.4.19, 3.6.1.31
  1-(5-phospho-beta-D-ribosyl)-ATP + H2O = 1-(5-phospho-beta-D-ribosyl)-5'-AMP + diphosphate + H(+) [RHEA:22828]
  1-(5-phospho-beta-D-ribosyl)-5'-AMP + H2O = 1-(5-phospho-beta-D-ribosyl)-5-[(5-phospho-beta-D-ribosylamino)methylideneamino]imidazole-4-carboxamide [RHEA:20049]
  Location: Cytoplasm
Step 3 of 9: Histidine biosynthesis bifunctional protein HisIE, gene hisI (SA2464), UniProt P64356, EC 3.5.4.19, 3.6.1.31
  1-(5-phospho-beta-D-ribosyl)-ATP + H2O = 1-(5-phospho-beta-D-ribosyl)-5'-AMP + diphosphate + H(+) [RHEA:22828]
  1-(5-phospho-beta-D-ribosyl)-5'-AMP + H2O = 1-(5-phospho-beta-D-ribosyl)-5-[(5-phospho-beta-D-ribosylamino)methylideneamino]imidazole-4-carboxamide [RHEA:20049]
  Location: Cytoplasm
Step 4 of 9: 1-(5-phosphoribosyl)-5-[(5-phosphoribosylamino)methylideneamino] imidazole-4-carboxamide isomerase, gene hisA (SA2466), UniProt P64360, EC 5.3.1.16
  1-(5-phospho-beta-D-ribosyl)-5-[(5-phospho-beta-D-ribosylamino)methylideneamino]imidazole-4-carboxamide = 5-[(5-phospho-1-deoxy-D-ribulos-1-ylimino)methylamino]-1-(5-phospho-beta-D-ribosyl)imidazole-4-carboxamide [RHEA:15469]
  Location: Cytoplasm
Step 5 of 9: Imidazole glycerol phosphate synthase subunit HisF, gene hisF (SA2465), UniProt P64362, EC 4.3.2.10
  5-[(5-phospho-1-deoxy-D-ribulos-1-ylimino)methylamino]-1-(5-phospho-beta-D-ribosyl)imidazole-4-carboxamide + L-glutamine = D-erythro-1-(imidazol-4-yl)glycerol 3-phosphate + 5-amino-1-(5-phospho-beta-D-ribosyl)imidazole-4-carboxamide + L-glutamate + H(+) [RHEA:24793]
  Location: Cytoplasm
Step 5 of 9: Imidazole glycerol phosphate synthase subunit HisH, gene hisH (SA2467), UniProt P64364, EC 4.3.2.10, 3.5.1.2
  5-[(5-phospho-1-deoxy-D-ribulos-1-ylimino)methylamino]-1-(5-phospho-beta-D-ribosyl)imidazole-4-carboxamide + L-glutamine = D-erythro-1-(imidazol-4-yl)glycerol 3-phosphate + 5-amino-1-(5-phospho-beta-D-ribosyl)imidazole-4-carboxamide + L-glutamate + H(+) [RHEA:24793]
  L-glutamine + H2O = L-glutamate + NH4(+) [RHEA:15889]
  Location: Cytoplasm
  Evidence for the pathway: by sequence model
Step 6 of 9: Imidazoleglycerol-phosphate dehydratase, gene hisB (SA2468), UniProt P64373, EC 4.2.1.19
  D-erythro-1-(imidazol-4-yl)glycerol 3-phosphate = 3-(imidazol-4-yl)-2-oxopropyl phosphate + H2O [RHEA:11040]
  Cofactors: Mn(2+)
  Location: Cytoplasm
  Evidence for the pathway: by sequence model
Step 7 of 9: Histidinol-phosphate aminotransferase, gene hisC (SA0679), UniProt P67725, EC 2.6.1.9
  L-histidinol phosphate + 2-oxoglutarate = 3-(imidazol-4-yl)-2-oxopropyl phosphate + L-glutamate [RHEA:23744]
  Cofactors: pyridoxal 5'-phosphate
  Evidence for the pathway: by sequence model
Step 9 of 9: Histidinol dehydrogenase, gene hisD (SA2470), UniProt P63953, EC 1.1.1.23
  L-histidinol + 2 NAD(+) + H2O = L-histidine + 2 NADH + 3 H(+) [RHEA:20641]
  Cofactors: Zn(2+)
  Evidence for the pathway: by sequence model
